KIAA1549L (chromosome 11 open reading frame 41)
Signalling relations curated in SPIKE. Organism: Homo sapiens.

Interacts with: MAN2C1 (Y2H) [PMID 14667819]; IMMT (Y2H) [PMID 14667819]; DDX20 (Y2H) [PMID 14667819]; MAD2L2 (Y2H) [PMID 14667819]; ATN1 (Y2H) [PMID 16713569]; HNRNPM (Y2H) [PMID 14667819]; CPSF1 (Y2H) [PMID 14667819]; PSMA3 (Y2H) [PMID 14667819]; CCR10 (Y2H) [PMID 14667819]; GRB2 (Y2H) [PMID 14667819]; GANAB (Y2H) [PMID 14667819]; UBAP2L (Y2H) [PMID 14667819]; IFT88 (Y2H) [PMID 14667819]; RBFOX1 (Y2H) [PMID 16713569]; C1QBP (Y2H) [PMID 14667819]; RERE (Y2H) [PMID 16713569]; ALG1 (Y2H) [PMID 14667819]; ATXN1 (Y2H) [PMID 16713569, 17145710]; SSR3 (Y2H) [PMID 14667819]; INTS6 (Y2H) [PMID 14667819]